coomassie Brilliant Blue
Sus scrofa, Comparative Toxicogenomics Database, MeSH C004692

Effects on cell and tissue processes:
- coomassie Brilliant Blue results in increased cell population proliferation, in Saphenous Vein, Tunica Intima (PMID 25704409)
